# aspulvinone dimethylallyltransferase
EC 2.5.1.35
Class: Transferases > Transferring alkyl or aryl groups, other than methyl groups > Transferring alkyl or aryl groups, other than methyl groups (only sub-subclass identified to date)
Systematic name: prenyl-diphosphate:aspulvinone-E prenyltransferase
Also called: dimethylallyl pyrophosphate:aspulvinone dimethylallyltransferase; dimethylallyl-diphosphate:aspulvinone-E dimethylallyltransferase

Reaction:
- 2 prenyl diphosphate + aspulvinone E = 2 diphosphate + aspulvinone H

Reactions in KEGG:
- 2 Dimethylallyl diphosphate + Aspulvinone E <=> 2 Diphosphate + Aspulvinone H (R03799)

Substrates:
- prenyl diphosphate; aspulvinone E

Products:
- diphosphate; aspulvinone H

Comment:
- This enzyme will also use as acceptor aspulvinone G, a hydroxylated derivative of the complex phenolic pigment aspulvinone E.

History:
- EC 2.5.1.35 created 1984

References:
- Takahashi I et al. Purification and characterization of dimethylallyl pyrophosphate: aspulvinone dimethylallyltransferase from Aspergillus terreus. Biochemistry 17:2696-702 (1978) PMID:678538
